ST6GALNAC6, ST6 (alpha-N-acetyl-neuraminyl-2,3-beta-galactosyl-1,3)-N-acetylgalactosaminide alpha-2,6-sialyltransferase 6 (Macaca mulatta)
============================================================

Lipid-related gene in the LIPID MAPS Proteome Database (LMP014920). Gene ID 706120.

Alternate names: ST6 (alpha-N-acetyl-neuraminyl-2,3-beta-galactosyl-1,3)-N-acetylgalactosaminide alpha-2,6-sialyltransferase 6;
Map Location: chromosome:15